Organism: Saccharomyces cerevisiae S288C
Source: YHTP2008, clusters from affinity purification and mass spectrometry

Subunits:
1. MAD1
2. MAD2

Related known complex: Mad1p-Mad2p complex

Complex: High-throughput cluster 254